MYOZ1 (myozenin 1)
Signalling relations curated in SPIKE. Organism: Homo sapiens.

Member of: Myo (family)
Interacts with: FLNC (Y2H) [PMID 10984498]; TRIM63 (Y2H) [PMID 18157088]; ACTN4 (IP) [PMID 16189514, 16713569]; ACTN2 (IP) [PMID 10984498, 16713569]; MAGEA11 (IP) [PMID 16189514]; TCAP (IP) [PMID 10984498, 16713569]; ACTN1 (IP) [PMID 16189514, 16713569]; SMURF2 (Y2H) [PMID 18157088]; PNKP (IP) [PMID 16189514]